AT5G07630, lipid transporter (Arabidopsis thaliana)

Lipid-related gene in the LIPID MAPS Proteome Database (LMP010551). Gene ID 830656. UniProt F4K836.

Synonyms: MBK20.7; MBK20_7
GO function: lipid transporter activity (IEA)
GO component: integral component of membrane (IEA)
Domains: RFT1